inostamycin
Homo sapiens, Comparative Toxicogenomics Database, MeSH C071861

Interactions in context:
- inostamycin promotes the reaction [Paclitaxel results in increased expression of CASP3 protein modified form] (PMID 9818034)

Effects on cell and tissue processes:
- inostamycin promotes the reaction [Paclitaxel results in increased apoptotic process], in Lung, Cell Line, Tumor (PMID 9818034)
